(R)-pantothenate biosynthesis in Vibrio cholerae serotype O1 (strain ATCC 39541 / Classical Ogawa 395 / O395)

Class: Cofactor biosynthesis

Sub-pathway: (R)-pantoate from 3-methyl-2-oxobutanoate
Step 1 of 2: 3-methyl-2-oxobutanoate hydroxymethyltransferase, gene panB (VC0395_A0123), UniProt A5F975, EC 2.1.2.11
  (6R)-5,10-methylene-5,6,7,8-tetrahydrofolate + 3-methyl-2-oxobutanoate + H2O = 2-dehydropantoate + (6S)-5,6,7,8-tetrahydrofolate [RHEA:11824]
  Cofactors: Mg(2+)
  Location: Cytoplasm
  Function: Catalyzes the reversible reaction in which hydroxymethyl group from 5,10-methylenetetrahydrofolate is transferred onto alpha-ketoisovalerate to form ketopantoate.
  Evidence for the pathway: by sequence model

Sub-pathway: (R)-pantothenate from (R)-pantoate and beta-alanine
Step 1 of 1: Pantothenate synthetase, gene panC (VC0395_A0122), UniProt A5F974, EC 6.3.2.1
  (R)-pantoate + beta-alanine + ATP = (R)-pantothenate + AMP + diphosphate + H(+) [RHEA:10912]
  Location: Cytoplasm
  Evidence for the pathway: by sequence model
